hsa-miR-380-5p
Homo sapiens, miRTarBase

Content: experimentally tested microRNA to target interactions; genes are those of the organism named

Repressed targets with strong evidence (1):
- CD274 (CD274 molecule): Luciferase reporter assay, qRT-PCR; PMID 24577056

Weak evidence from HITS-CLIP, PMID 19536157 (2):
KCTD12, TMEM67

Weak evidence from HITS-CLIP, PMID 21572407 (1):
EXOC2

Weak evidence from HITS-CLIP, PMID 23313552 (1):
SPIN4

Weak evidence from HITS-CLIP, PMID 23824327 (1):
- SH2B3 (SH2B adaptor protein 3)

Weak evidence from HITS-CLIP, PMID 24906430 (1):
FNBP1

Weak evidence from PAR-CLIP, PMID 20371350 (2):
SLC16A1, IGFBP5

Weak evidence from PAR-CLIP, PMID 21572407 (2):
- LIN28B (lin-28 RNA binding posttranscriptional regulator B)
- PLRG1 (pleiotropic regulator 1)

Weak evidence from PAR-CLIP, PMID 22012620 (2):
- ACTR2 (actin related protein 2)
- ERCC8 (ERCC excision repair 8, CSA ubiquitin ligase complex subunit)

Weak evidence from PAR-CLIP, PMID 22100165 (1):
PNKD

Weak evidence from PAR-CLIP, PMID 23446348 (4):
- ZNF268 (zinc finger protein 268)
- SPATA2 (spermatogenesis associated 2)
- COX20 (cytochrome c oxidase assembly factor COX20)
- H4C8 (H4 clustered histone 8)

Weak evidence from PAR-CLIP, PMID 23592263 (5):
- SINHCAF (SIN3-HDAC complex associated factor)
- RUBCN (rubicon autophagy regulator)
- CCND1 (cyclin D1)
- MARCKS (myristoylated alanine rich protein kinase C substrate)
- SFXN1 (sideroflexin 1)

Weak evidence from PAR-CLIP, PMID 26701625 (3):
C8orf58, B4GALT2, DLG5

Weak evidence from PAR-CLIP, PMID 27292025 (2):
- DCAF12 (DDB1 and CUL4 associated factor 12)
- RBMS2 (RNA binding motif single stranded interacting protein 2)
